Organism: Homo sapiens
Source: TCDB, family

Members (4):
SLC51A, SLC51B, TMEM184A, TMEM184B

Category: Organic Solute Transporter (OST)